NADH Drug Metabolism (SMP0130842)

Organism: Homo sapiens
Category: Metabolic

Proteins
Solute carrier organic anion transporter family member 1B1 (SLCO1B1, Q9Y6L6)

Compounds and other labels in the diagram
Liver; NADH

Description
NADH is a drug that is not metabolized by the human body as determined by current research and biotransformer analysis. NADH passes through the liver and is then excreted from the body mainly through the kidney.

References
PMID 29126136, PMID 10358072, PMID 10601278, PMID 10644574